Possible Homo sapiens genes, matched automatically to the figure's text: INSR, SOCS2, EXOC7, MKNK2, ELK1, TSC1, TSC2, FOS, FOXO1, NR4A1, MTOR, PPP1R7, PPP1R3C, PPP1R3G, PPP1R1A, RHEB, SREBF1, EIF4E

Caption: The effects of sleep deprivation on the insulin signaling pathway. Genes regulated by sleep deprivation mapped to the insulin signaling pathway (adapted from KEGG and Wikipathways). Upregulated gene names are written in lower case, in bold and italics, and downregulated gene names are written in bold with underlining. Note that genes from several functional clusters and enriched pathways shown in and are contained within this signaling network.
Paper: Genomic analysis of sleep deprivation reveals translational regulation in the hippocampus. Christopher G. Vecsey, et al. Physiol Genomics. 2012 Oct 15;44(20):981-991. PMC3472468, F4
Pathway figure: Effects of sleep deprivation on the insulin signaling pathway
